Pathway figure: Synthetic Pathway for the Preparation of Indolizine-Based AIEgen
Paper: Tunable Emission Properties of Indolizine-Based Aggregation-Induced
Emission Luminogens for White-Light Emission. Taegwan Kim, et al. JACS Au. 2025 Jun 18;5(7). PMC12308397, F1
